Tryptophan metabolism in Streptomyces coelicolor A3(2)
Subsystem of Sco-GEM, a genome-scale metabolic model of Streptomyces coelicolor A3(2). It holds 10 reactions and 8 genes.
The model file names no subsystems; reactions are grouped by the subsystem or pathway that their identifiers have in BiGG, VMH, KEGG or MetaCyc, so a group may be only a fragment of its pathway.

- aminocarboxymuconatesemialdehyde + H+ → (2Z,4E)-2-amino-6-oxohexa-2,4-dienoate + CO2 in the cytoplasm. 2-amino-3-carboxymuconate 6-semialdehyde decarboxylase;2-amino-3-carboxymuconate-6-semialdehyde decarboxylase;2-amino 3-carboxymuconate 6-semialdehyde decarboxylase;aminocarboxymuconate-semialdehyde decarboxylase (EC 4.1.1.45), encoded by G_SCO6305 [SCO6305].
- (2Z,4E)-2-amino-6-oxohexa-2,4-dienoate + H2O + Nicotinamide adenine dinucleotide → (2Z,4E)-2-aminomuconate + H+ + Nicotinamide adenine dinucleotide - reduced in the cytoplasm. 2-aminomucoate semialdehyde dehydrogenase;2-aminomuconate 6-semialdehyde dehydrogenase;2-aminomuconate semialdehyde dehydrogenase;2-aminomuconic 6-semialdehyde dehydrogenase;2-aminomuconate-semialdehyde dehydrogenase (EC 1.2.1.32), encoded by SCK13.05c [SCO4913] or SCO5666 or G_SCO7139 [SCO7139].
- H2O + 3-Hydroxy-L-kynurenine → 3-Hydroxyanthranilate + L-Alanine in the cytoplasm. 3-Hydroxy-L-kynurenine hydrolase (EC 3.7.1.3), encoded by SCH10.23c [SCO3645].
- aminocarboxymuconatesemialdehyde → H2O + Quinolinate in the cytoplasm. Quinolinate hydratase (spontaneous), no gene assigned.
- O2 + L-Tryptophan → L-Formylkynurenine in the cytoplasm. L-Tryptophan:oxygen 2,3-oxidoreductase (decyclizing) (EC 1.13.11.11), encoded by SCH10.24c [SCO3646].
- L-Formylkynurenine + H2O → L-Kynurenine + Formate + H+ in the cytoplasm. N-Formyl-L-kynurenine amidohydrolase (EC 3.5.1.9), encoded by SCH10.22c [SCO3644].
- L-Kynurenine + H2O → L-Alanine + Anthranilate + H+ in the cytoplasm. kynureninase (EC 3.7.1.3), encoded by SCH10.23c [SCO3645].
- L-Formylkynurenine + H2O → L-Alanine + H+ + N-Formylanthranilate in the cytoplasm. L-Formylkynurenine hydrolase (EC 3.7.1.3), encoded by SCH10.23c [SCO3645].
- H2O + N-Formylanthranilate → Anthranilate + Formate + H+ in the cytoplasm. N-Formylanthranilate amidohydrolase (EC 3.5.1.9), encoded by SCH10.22c [SCO3644].
- O2 + L-Tryptophan → CO2 + H2O + indole-3-acetamide in the cytoplasm. tryptophan 2-monooxygenase;tryptophan 2'-monooxygenase (EC 1.13.12.3), encoded by G_SCO1454 [SCO1454].

Genes: G_SCO6305, SCK13.05c, SCO5666, G_SCO7139, SCH10.22c, SCH10.23c, SCH10.24c, G_SCO1454